Compound: Amikacin
KEGG compound C06820

[Properties]
* Formula: C22H43N5O13
* Exact mass: 585.2857
* Mol weight: 585.60

[Comment]
* Same as: D02543

[Cross-references]
* CAS: 37517-28-5
* PubChem: 9038
* PDB-CCD: AKN[PDBj]
* NIKKAJI: J19.345C
